MNXR206606: reaction in the MetaNetX namespace

Reaction: acetyl-CoA (MNXM1104266) + cis-6-dodecenoyl-CoA (MNXM1560339) = 3-oxo-cis-8-tetradecenoyl-CoA (MNXM1560338) + CoA (MNXM727276)
Mass and charge balanced.
Compounds:
- acetyl-CoA (MNXM1104266; chebi:57288), C23H34N7O17P3S, charge -4, SMILES CC(=O)SCCNC(=O)CCNC(=O)[C@H](O)C(C)(C)COP(=O)([O-])OP(=O)([O-])OC[C@H]1O[C@@H](N2C=NC3=C2N=CN=C3N)[C@H](O)[C@@H]1OP(=O)([O-])[O-]
- cis-6-dodecenoyl-CoA (MNXM1560339; vmhM:CE4794), C33H52N7O17P3S, charge -4, SMILES CCCCC/C=C/CCCCC(=O)SCCN=C([O-])CCN=C([O-])[C@@H](O)C(C)(C)COP(=O)(O)OP(=O)(O)OC[C@@H]1O[C@H](N2C=NC3=C(N)N=CN=C32)[C@@H](O)[C@H]1OP(=O)([O-])[O-]
- 3-oxo-cis-8-tetradecenoyl-CoA (MNXM1560338; vmhM:CE4792), C35H54N7O18P3S, charge -4, SMILES CCCCC/C=C/CCCCC(=O)CC(=O)SCCN=C([O-])CCN=C([O-])[C@@H](O)C(C)(C)COP(=O)(O)OP(=O)(O)OC[C@@H]1O[C@H](N2C=NC3=C(N)N=CN=C32)[C@@H](O)[C@H]1OP(=O)([O-])[O-]
- CoA (MNXM727276; chebi:57287), C21H32N7O16P3S, charge -4, SMILES CC(C)(COP(=O)([O-])OP(=O)([O-])OC[C@H]1O[C@@H](N2C=NC3=C2N=CN=C3N)[C@H](O)[C@@H]1OP(=O)([O-])[O-])[C@@H](O)C(=O)NCCC(=O)NCCS

The same reaction in each source database:
- VMH RE3006M: Coenzyme A + 3-oxo-cis-8-tetradecenoyl-CoA => Acetyl-CoA + cis-6-dodecenoyl-CoA
